porphobilinogen synthase
KEGG ortholog K01698
Symbol: hemB, ALAD
EC: 4.2.1.24

Reactions catalysed
- 2 5-Aminolevulinate <=> Porphobilinogen + 2 H2O (R00036)

Pathways
- Porphyrin metabolism (map00860)
- Metabolic pathways (map01100)
- Biosynthesis of secondary metabolites (map01110)
- Microbial metabolism in diverse environments (map01120)
- Biosynthesis of cofactors (map01240)

Modules
- Heme biosynthesis, plants and bacteria, glutamate => heme (M00121)
- Siroheme biosynthesis, glutamyl-tRNA => siroheme (M00846)
- Heme biosynthesis, animals and fungi, glycine => heme (M00868)
- Heme biosynthesis, bacteria, glutamyl-tRNA => coproporphyrin III => heme (M00926)

Diseases
- Hepatic porphyria (H00202)
- Porphyria (H01763)

Functional classification
- KEGG Orthology (KO) > Brite Hierarchies > Protein families: signaling and cellular processes > Exosome
- Enzymes > 4. Lyases > 4.2  Carbon-oxygen lyases > 4.2.1  Hydro-lyases > 4.2.1.24  porphobilinogen synthase
- Exosome > Exosomal proteins > Exosomal proteins of other body fluids (saliva and urine)

Genes in model organisms
- Homo sapiens (human): ALAD
- Mus musculus (house mouse): Alad
- Drosophila melanogaster (fruit fly): Pbgs
- Saccharomyces cerevisiae (budding yeast): HEM2
- Arabidopsis thaliana (thale cress): hemb2, HEMB1
- Escherichia coli K-12 MG1655: hemB
- Bacillus subtilis subsp. subtilis 168: hemB
- Rattus norvegicus (rat): Alad
- Danio rerio (zebrafish): alad
- Schizosaccharomyces pombe (fission yeast): hem2
- Oryza sativa japonica (Japanese rice): ALADH
- Mycobacterium tuberculosis H37Rv: hemB
- Pseudomonas aeruginosa PAO1: hemB
- Synechocystis sp. PCC 6803: hemB

Cross-references
- COG: COG0113
- GO: 0004655

References
- Johansson P and Hederstedt L. Organization of genes for tetrapyrrole biosynthesis in gram--positive bacteria. Microbiology 145 ( Pt 3):529-38 (1999) doi:10.1099/13500872-145-3-529
- Wetmur JG et al. Human delta-aminolevulinate dehydratase: nucleotide sequence of a full-length cDNA clone. Proc Natl Acad Sci U S A 83:7703-7 (1986) PMID:3463993
- Chauhan S and O'Brian MR. Bradyrhizobium japonicum delta-aminolevulinic acid dehydratase is essential for symbiosis with soybean and contains a novel metal-binding domain. J Bacteriol 175:7222-7 (1993) PMID:8226669
